Participants:
- L-glutamine [L-glutamine zwitterion] (outside): CHEBI:58359; formula C5H10N2O3, charge 0; SMILES NC(=O)CC[C@H]([NH3+])C(=O)[O-]
- Na(+) [sodium(1+)] (outside): CHEBI:29101; formula Na, charge 1; SMILES [Na+]
- H(+) [hydron] (inside): CHEBI:15378; formula H, charge 1; SMILES [H+]
- L-glutamine [L-glutamine zwitterion] (inside): CHEBI:58359; formula C5H10N2O3, charge 0; SMILES NC(=O)CC[C@H]([NH3+])C(=O)[O-]
- Na(+) [sodium(1+)] (inside): CHEBI:29101; formula Na, charge 1; SMILES [Na+]
- H(+) [hydron] (outside): CHEBI:15378; formula H, charge 1; SMILES [H+]
Reaction SMILES (left to right): NC(=O)CC[C@H]([NH3+])C(=O)[O-].[Na+].[H+]>>NC(=O)CC[C@H]([NH3+])C(=O)[O-].[Na+].[H+]
Status: approved, transport across a membrane, chemically balanced.

Enzymes curated in Swiss-Prot (7 proteins, 4 organisms):
- Homo sapiens (Human): SLC38A5, Sodium-coupled neutral amino acid transporter 5 (Q8WUX1; physiological direction left-to-right and right-to-left; curator inference; PMID:11243884); SLC38A3, Sodium-coupled neutral amino acid transporter 3 (Q99624; physiological direction left-to-right and right-to-left; experimental; PMID:10823827)
- Mus musculus (Mouse): Slc38a5, Sodium-coupled neutral amino acid transporter 5 (Q3U1J0; physiological direction left-to-right and right-to-left; curator inference; PMID:16249471, PMID:18689705); Slc38a3, Sodium-coupled neutral amino acid transporter 3 (Q9DCP2; physiological direction left-to-right and right-to-left; experimental; PMID:16249471, PMID:30017230)
- Rattus norvegicus (Rat): Slc38a5, Sodium-coupled neutral amino acid transporter 5 (A2VCW5; physiological direction left-to-right and right-to-left; experimental; PMID:11698233, PMID:15218073, PMID:16249471, PMID:22821889); Slc38a3, Sodium-coupled neutral amino acid transporter 3 (Q9JHZ9; physiological direction left-to-right and right-to-left; experimental; PMID:10619430, PMID:11742981, PMID:11850497, PMID:16249471, PMID:17148440, PMID:19596860, PMID:21525297, PMID:28272791, PMID:29561757)
- Bos taurus (Bovine): SLC38A5, Sodium-coupled neutral amino acid transporter 5 (Q5E9S9; physiological direction left-to-right and right-to-left; by similarity)

Literature: PMID:11243884, PMID:11742981, PMID:11850497, PMID:10619430, PMID:22821889

These participants make up RHEA:71127: L-glutamine(out) + Na(+)(out) + H(+)(in) = L-glutamine(in) + Na(+)(in) + H(+)(out)
Gene Ontology function: GO:0140830 L-glutamine, sodium:proton antiporter activity
Cross-references: Reactome R-HSA-352174.3; Reactome R-HSA-352182.4
